# Clocapramine
KEGG drug group DG01313

## Class
* Neuropsychiatric agent
* DG01478  Dopamine antagonist
* DG01474  Dopamine D2-receptor antagonist
* DG03200  Antipsychotic agent
* DG01942  Iminobenzyl antipsychotic

## Members
* D07718  Clocapramine (INN)
* D02371  Clocapramine hydrochloride hydrate (JP19)  <JP>
